Molecular interactions of ZIKV and DENV with the type-I IFN pathway
The Molecular Interactions of ZIKV and DENV with the Type-I IFN Response. Rosa C. Coldbeck-Shackley, et al. Vaccines (Basel). 2020 Sep;8(3):530. PMC7565347, F4

The molecular interactions of ZIKV and DENV with the type-I IFN pathway. Once produced and secreted from infected cells type-I IFNs bind to their cognate cell surface receptor, activating janus kinase-signal transducer and activator (JAK-STAT) signaling (black arrows). This leads to the phosphorylation of STAT1 and STAT2, their heterodimerzation and subsequent complexing with IRF9 to form the complex ISGF3. ISGF3 then transcriptionally upregulates interferon stimulated genes (ISGs) that have antiviral effects against ZIKV and DENV. Several stages of the IFN pathway are inhibited by ZIKV and DENV mediated evasion mechanisms (red).

Candidate Homo sapiens genes, from OCR of the figure and alias matching: IFNAR1, IFNAR2, TYK2, JAK1, STAT1, STAT2, IRF9, ISG15
Candidate Mus musculus genes, from OCR of the figure and alias matching: Ifnar1, Ifnar2, Tyk2, Jak1, Stat1, Stat2, Irf9, Isg15
